Organism: Saccharomyces cerevisiae S288C

Components:
- PPG1 (Serine/threonine-protein phosphatase PP2A-like PPG1, UniProt P32838)
- FAR7 (Factor arrest protein 7, UniProt P43592)
- FAR3 (Factor arrest protein 3, UniProt P46671)
- FAR11 (Factor arrest protein 11, UniProt P53917)
- VPS64 (Vacuolar protein sorting-associated protein 64, UniProt Q03944)
- FAR8 (Factor arrest protein 8, UniProt Q05040)
- FAR10 (Factor arrest protein 10, UniProt Q06001)

EC: 3.1.3.16
Rhea reactions: RHEA:47004, RHEA:20629
Evidence: biological system reconstruction evidence based on inference from background scientific knowledge used in manual assertion (ECO:0005547)
References: PMID 38452140

Complex: PPG1-FAR complex
Complex Portal accession: CPX-1197
Also called: STRIPAK-like complex; Far3-7-8-9-10-11 Complex; Factor arrest protein complex; FAR complex

Multisubunit protein phosphatase complex. Localised at the mitochondria, where it mediates the inhibition of mitophagy via ATG32 (Q06671) dephosphorylation and at the endoplasmic reticulum where it is plays a role in the regulation of the TORC2 (CPX-1717) signaling pathway.

Gene Ontology: FAR/SIN/STRIPAK complex (GO:0090443); endoplasmic reticulum membrane (GO:0005789); cellular response to pheromone (GO:0071444); mitochondrion (GO:0005739); regulation of autophagy (GO:0010506); regulation of TORC2 signaling (GO:1903939); protein serine/threonine phosphatase activity (GO:0004722)